Inhibition, Aromatase
Key event 36, AOP-Wiki

Level of organisation: Molecular
Component: process aromatase activity (GO:0070330), object aromatase (PR:000006100), action decreased
Downstream events: Reduction, 17beta-estradiol synthesis by ovarian granulosa cells; Increased, Differentiation to Testis; Reduction, 17beta-estradiol synthesis by the undifferentiated gonad; Increased, Male Biased Sex Ratio; Inhibition, aromatase activity in plasma
Taxa (evidence): Vertebrates (moderate), Actinopteri (moderate), Amphibia (moderate), Aves (moderate), Chondrichthyes (moderate), Cladistia (moderate), Coelacanthiformes (moderate), Crocodylia (moderate), Dipnomorpha (moderate), Lepidosauria (moderate), Mammalia (moderate), Myxini (moderate), Testudinata (moderate), Acoela (low), Basidiobolomycetes (low), Chlorophyceae (low), Chytridiomycetes (low), Crinoidea (low), Dinophyceae (low), Eurotatoria (low), Glomeromycetes (low), Homoscleromorpha (low), Hydrozoa (low), Leptocardii (low), Magnoliopsida (low), Trebouxiophyceae (low)
Life stages: All life stages (high)
Sex: Unspecific (high)

Part of:
- Aromatase inhibition leading to reproductive dysfunction (AOP 25, as molecular initiating event)
- Aromatase inhibition leads to male-biased sex ratio via impacts on gonad differentiation (AOP 346, as molecular initiating event)
- Aromatase inhibition leads to reproductive toxicity (including growth and developmental toxicity) in adult female zebrafish (AOP 549, as molecular initiating event)

How it works:
Inhibition of cytochrome P450 aromatase (CYP19; specifically cyp19a1a in fish).
While many vertebrates have a single isoform of aromatase, fish are known to have two isoforms. CYP19a1a is predominantly expressed in ovary while cyp19a1b is predominantly expressed in brain (Callard et al. 2001; Cheshenko et al. 2008). For the purposes of this MIE, when applied to fish, the assumed effect is on cyp19a1a. However, given that both isoforms show similar sensitivity to
aromatase inhibitors (Hinfray et al. 2006) and catalyze the same reaction, discrimination of specific isoforms is not viewed as critical in relative to determining downstream key events resulting from aromatase inhibition in ovarian granulosa cells.
Human aromatase is expressed in ovary, testis, brain, adipose tissue, placenta, blood vessels and bone (Simpson, 2004; Bulun, 2005; Blakemore, 2016; Wang, 2019; Ghosh, 2023).
Responses at the macromolecular level: Aromatase catalyzes three sequential oxidation steps (i.e., KEGG reactions R02501, R04761, R03087 or R01840, R04759, R02351; http://www.genome.jp/kegg/pathway.html) involved in the conversion of C-19 androgens (e.g., testosterone, androstenedione) to C-18 estrogens (e.g., 17β-estradiol, estrone). Aromatase inhibitors interfere with one or more of these reactions, leading to reduced efficiency in converting C-19 androgens into C-18 estrogens. Therefore, inhibition of aromatase activity results in decreased rate of 17β-estradiol (and presumably estrone) production by the ovary.
Aromatase inhibitors can inhibit the enzyme activity. Aromatase inhibitors such as the steroidal exemestane and the non-steroidal letrozole and anastrozole are used in treatment of hormone dependent breast cancer (Wang, 2019; Shoombuatong, 2018; Ghosh, 2023).
Reduced activity or levels of aromatase resulting in reduced levels of estrogen will affect estrogen dependent functions such as reproduction but also estrogen effects in bone, cardiovascular system and central nervous system (Bulun, 2005; Blakemore, 2016).

How it is measured or detected:
Measurement/detection: Aromatase activity is typically measured by evaluating the production of tritiated water released upon the aromatase catalyzed conversion of radio-labeled androstenedione to estrone (Lephart and Simpson 1991). Aromatase activity can be measured in cell lines exposed in vitro (e.g., human placental JEG-3 cells and JAR choriocarcinoma cells, (Letcher et al. 1999); H295R human adrenocortical carcinoma cells (Sanderson et al. 2000)). Aromatase activity can also be quantified in tissue (i.e., ovary or brain) from vertebrates exposed in vivo (e.g., (Villeneuve et al. 2006; Ankley et al. 2002). In vitro aromatase assays are amenable to high throughput and have been included in nascent high throughput screening programs like the US EPA ToxcastTM program. Specific ToxCast assays indicative of potential aromatase inhibition include:
NVS_ADME_hCYP19A1
ERF_ENZ_hCYP19A1_dn
TOX21_Aromatase_Inhibition
Aromatase activity can be measured using the US EPA test guideline assay OPPTS 890.1200. The assay uses recombinant microsomes containing human aromatase and measures 3H20 that is released by conversion of 3H-androstenedione to estrone (EPA, 2009).
OECD Test Guideline No. 456 H295R Steroidogenesis Assay can be used to indirectly assess aromatase activity by measuring estradiol production by the H295R cells (OECD, 2013). A high throughput H295R Steroidogenesis Assay measuring additional estrogens has also been developed (Karmus, 2016).

Taxonomic applicability:
Taxonomic applicability: Aromatase (CYP19) orthologs are known to be present among most of the vertebrate lineage, at least down to the cartilaginous fishes. Orthologs have generally not been found in invertebrates, however, CYP19 was detected in the invertebrate chordate, amphioxus and analysis of conservation of gene order and content suggests a possible origin among primitive chordates (Castro et al. 2005).
Fishes generally have two aromatase isoforms, cyp19a1a which is predominantly expressed in ovary and cyp19b, predominantly expressed in brain (Callard et al. 2001). Given that cyp19a1a is dominant isoform expressed in ovary and both isoforms appear to show similar sensitivity to aromatase inhibitors (Hinfray et al., 2006), for the purpose of this key event which focuses on gonadal aromatase activty, distinction of effects on one isoform versus the other are considered negligible. Total activity, without regard to isoform can be considered.
Sequence Alignment to Predict Across Species Susceptibility (SeqAPASS, Version 9, 01/06/2026) was utilized to generate “low” confidence lines of evidence for the following taxa using XP_039537558.1 accession: Acoela (1 species), Actinopteri (376 species), Amphibia (33 species), Aves (188 species), Basidiobolomycetes (1 species), Chlorophyceae (1 species), Chondrichthyes (17 species), Chytridiomycetes (1 species), Cladistia (2 species), Coelacanthiformes (1 species), Crinoidea (1 species), Crocodylia (4 species), Dinophyceae (2 species), Dipnomorpha (1 species), Eurotatoria (8 species), Glomeromycetes (15 species), Homoscleromorpha (1 species), Hydrozoa (2 species), Lepidosauria (34 species), Leptocardii (3 species), Magnoliopsida (4 species), Mammalia (260 species), Myxini (1 species), Testudinata (20 species), and Trebouxiophyceae (1 species). The full list of species in each taxa can be found here.
A decision tree was applied to this KE, evaluating the question of “is there evidence that aromatase is conserved in the species?”. As captured in the text above, this KE is plausibly applicable to all vertebrate species. SeqAPASS analyses provided evidence that aromatase was conserved across 25 taxa, 12 of which were vertebrates, thus the biologically plausible tDOA includes species within those 12 vertebrate taxa, and the weight of evidence call was adjusted to “moderate” in the table above for those taxa. SeqAPASS data was added and weight of evidence calls were updated on 05/20/2026 by Marissa Brickley and Ryan Staub.
Life stage applicability: Aromatase activity can be measured at any life stage after the onset of endogenous steroid biosynthesis, generally shortly after birth or hatch.
Sex applicability: Although expression and activity tends to be greater in females, aromatase activity can be measured in both male and female vertebrates.

References:
- Petkov PI, Temelkov S, Villeneuve DL, Ankley GT, Mekenyan OG. 2009. Mechanism-based categorization of aromatase inhibitors: a potential discovery and screening tool. SAR QSAR Environ Res 20(7-8): 657-678.
- Lephart ED, Simpson ER. 1991. Assay of aromatase activity. Methods Enzymol 206: 477-483.
- Letcher RJ, van Holsteijn I, Drenth H-J, Norstrom RJ, Bergman A, Safe S, et al. 1999. Cytotoxicity and aromatase (CYP19) activity modulation by organochlorines in human placental JEG-3 and JAR choriocarcinoma cells. Toxico App Pharm 160: 10-20.
- Sanderson J, Seinen W, Giesy J, van den Berg M. 2000. 2-chloro-triazine herbicides induce aromatase (CYP19) activity in H295R human adrenocortical carcinoma cells: a novel mechanism for estrogenicity. Toxicol Sci 54: 121-127.
- Villeneuve DL, Knoebl I, Kahl MD, Jensen KM, Hammermeister DE, Greene KJ, et al. 2006. Relationship between brain and ovary aromatase activity and isoform-specific aromatase mRNA expression in the fathead minnow (Pimephales promelas). Aquat Toxicol 76(3-4): 353-368.
- Ankley GT, Kahl MD, Jensen KM, Hornung MW, Korte JJ, Makynen EA, et al. 2002. Evaluation of the aromatase inhibitor fadrozole in a short-term reproduction assay with the fathead minnow (Pimephales promelas). Toxicol Sci 67: 121-130.
- Castro LF, Santos MM, Reis-Henriques MA. 2005. The genomic environment around the Aromatase gene: evolutionary insights. BMC Evol Biol 5: 43.
- Callard GV, Tchoudakova AV, Kishida M, Wood E. 2001. Differential tissue distribution, developmental programming, estrogen regulation and promoter characteristics of cyp19 genes in teleost fish. J Ster Biochem Mol Biol 79: 305-314.
- Cheshenko K, Pakdel F, Segner H, Kah O, Eggen RI. Interference of endocrine disrupting chemicals with aromatase CYP19 expression or activity, and consequences for reproduction of teleost fish. Gen Comp Endocrinol. 2008 Jan 1;155(1):31-62.
- Hinfray N, Porcher JM, Brion F. Inhibition of rainbow trout (Oncorhynchus mykiss) P450 aromatase activities in brain and ovarian microsomes by various environmental substances. Comp Biochem Physiol C Toxicol Pharmacol. 2006 Nov;144(3):252-62
-
Simpson, E. R. (2004). Aromatase: biologic relevance of tissue-specific expression. Seminars in Reproductive Medicine, 22(1), 11–23. doi:10.1055/s-2004-823023
-
Bulun, S. E., Lin, Z., Imir, G., Amin, S., Demura, M., Yilmaz, B., … Deb, S. (2005). Regulation of aromatase expression in estrogen-responsive breast and uterine disease: from bench to treatment. Pharmacological Reviews, 57(3), 359–83.
-
J, Blakemore, and Naftolin F. 2016. ‘Aromatase: Contributions to Physiology and Disease in Women and Men.’ Physiology (Bethesda, Md.) 31 (4): 258–69. https://doi.org/10.1152/physiol.00054.2015.
-
Y, Wang, Pan P, Li X, Zhu Q, Huang T, and Ge RS. 2019. ‘Food Components and Environmental Chemicals of Inhibiting Human Placental Aromatase.’ Food and Chemical Toxicology : An International Journal Published for the British Industrial Biological Research Association 128 (June): 46–53. https://doi.org/10.1016/j.fct.2019.03.043.
-
D, Ghosh. 2023. ‘Structures and Functions of Human Placental Aromatase and Steroid Sulfatase, Two Key Enzymes in Estrogen Biosynthesis.’ Steroids 196 (August): 109249. https://doi.org/10.1016/j.steroids.2023.109249.
-
W, Shoombuatong, Schaduangrat N, and Nantasenamat C. 2018. ‘Towards Understanding Aromatase Inhibitory Activity via QSAR Modeling.’ EXCLI Journal 17: 688–708. https://doi.org/10.17179/excli2018-1417.
-
EPA, 2009. Endocrine Disruptor Screening Program Test Guidelines OPPTS 890.1200: Aromatase (Human Recombinant) https://www.regulations.gov/document/EPA-HQ-OPPT-2009-0576-0004
-
OECD (2023), Test No. 456: H295R Steroidogenesis Assay, OECD Guidelines for the Testing of Chemicals, Section 4, OECD Publishing, Paris, https://doi.org/10.1787/9789264122642-en.
-
Karmaus, Agnes L., Colleen M. Toole, Dayne L. Filer, Kenneth C. Lewis, and Matthew T. Martin. 2016. ‘High-Throughput Screening of Chemical Effects on Steroidogenesis Using H295R Human Adrenocortical Carcinoma Cells’. Toxicological Sciences 150 (2): 323–32. https://doi.org/10.1093/toxsci/kfw002.